One subsystem of Yilmaz2016 - Genome scale metabolic model - Caenorhabditis elegans (iCEL1273) (BioModels MODEL1604210000), a genome-scale metabolic model of Caenorhabditis elegans: 11 reactions and 51 genes.

1. ATP:D-glucosamine 6-phosphotransferase
   ATP + D-Glucosamine -> ADP + D-Glucosamine 6-phosphate + H+  (cytosol)
   Genes: hxk-1 [F14B4.2] or hxk-2 [H25P06.1] or hxk-3 [Y77E11A.1]

2. D-glucosamine-6-phosphate aminohydrolase (ketol isomerizing)
   D-Glucosamine 6-phosphate + H2O -> D-Fructose 6-phosphate + Ammonium  (cytosol)
   Genes: T03F6.3

3. acetyl-CoA:D-glucosamine-6-phosphate N-acetyltransferase
   Acetyl-CoA + D-Glucosamine 6-phosphate -> N-Acetyl-D-glucosamine 6-phosphate + Coenzyme A + H+  (cytosol)
   Genes: gna-1 or gna-2

4. N-Acetyl-D-glucosamine-6-phosphate amidohydrolase
   N-Acetyl-D-glucosamine 6-phosphate + H2O -> Acetate + D-Glucosamine 6-phosphate  (cytosol)
   Genes: F59B2.3

5. N-Acetyl-D-glucosamine 1-phosphate 1,6-phosphomutase
   N-Acetyl-D-glucosamine 6-phosphate <-> N-Acetyl-D-glucosamine 1-phosphate  (cytosol)
   Genes: pgm-3 [F21D5.1]

6. UTP:N-acetyl-alpha-D-glucosamine-1-phosphate uridylyltransferase
   N-Acetyl-D-glucosamine 1-phosphate + H+ + UTP <-> Diphosphate + UDP-N-acetyl-D-glucosamine  (cytosol)
   Genes: C36A4.4 or K06B9.2

7. UDP-N-acetyl-D-glucosamine:chitin 4-beta-N-acetylglucosaminyl-transferase
   UDP-N-acetyl-D-glucosamine -> Chitin (monomer) + H+ + UDP  (cytosol)
   Genes: chs-1 or chs-2

8. [1,4-(N-Acetyl-beta-D-glucosaminyl)]n glycanohydrolase
   Chitin (monomer) + H2O -> N-Acetyl-D-glucosamine  (cytosol)
   Genes: cht-5 [C08B6.4] or C45E5.3 or R09D1.14 or R10D12.15 or cht-6 [T05H4.7] or T19H5.6 or T26F2.1 or chil-1 or chil-11 or chil-12 or chil-13 or chil-15 or chil-16 or chil-17 or chil-18 or chil-19 or chil-2 or chil-20 or chil-21 or chil-22 or chil-23 or chil-24 or chil-25 or chil-27 or chil-28 or chil-3 or chil-4 or chil-5 or chil-6 or chil-7 or chil-8 or chil-9 or cht-1 or cht-2 or cht-4 or lmd-4 or lmd-5

9. ATP:N-acetyl-D-glucosamine 6-phosphotransferase
   N-Acetyl-D-glucosamine + ATP -> N-Acetyl-D-glucosamine 6-phosphate + ADP + H+  (cytosol)
   Genes: W06B4.2

10. UDP-glucose 4,6-hydro-lyase (UDP-4-dehydro-6-deoxy-D-glucose-forming)
   UDPglucose -> UDP-4-keto-6-deoxy-D-glucose + H2O  (cytosol)
   Genes: rml-4 [C01F1.3]

Boundary reactions, cytosol, leaves the system: UDP-4-keto-6-deoxy-D-glucose.

Subsystem: Amino sugar and nucleotide sugar metabolism